LPS lipid A biosynthesis in Levilactobacillus brevis (strain ATCC 367 / BCRC 12310 / CIP 105137 / JCM 1170 / LMG 11437 / NCIMB 947 / NCTC 947) (Lactobacillus brevis)

Class: Bacterial outer membrane biogenesis

Member: Bifunctional protein GlmU, gene glmU (LVIS_0475), UniProt Q03T39, EC 2.7.7.23, 2.3.1.157
  alpha-D-glucosamine 1-phosphate + acetyl-CoA = N-acetyl-alpha-D-glucosamine 1-phosphate + CoA + H(+) [RHEA:13725]
  N-acetyl-alpha-D-glucosamine 1-phosphate + UTP + H(+) = UDP-N-acetyl-alpha-D-glucosamine + diphosphate [RHEA:13509]
  Cofactors: Mg(2+)
  Location: Cytoplasm
  Evidence for the pathway: by sequence model
